Caption: Canonical Gs–cAMP–PKA signalling pathway and transcriptional output. Schematic overview of cAMP-dependent PKA signalling following activation of a Gs-coupled G protein–coupled receptor (GPCR). Ligand binding promotes GDP–GTP exchange on the Gsα subunit, which stimulates adenylate cyclase to generate cAMP from ATP. cAMP accumulates within local signalling microdomains shaped by phosphodiesterases and A-kinase anchoring proteins (AKAPs), which scaffold PKA holoenzymes in proximity to receptors and downstream substrates. Binding of cAMP to the regulatory (R) subunits of PKA induces dissociation of the catalytic (C) subunits, enabling phosphorylation of cytoplasmic targets and translocation of a fraction of active C subunits to the nucleus. In the nucleus, catalytic subunits phosphorylate the transcription factor CREB, promoting recruitment of coactivators to cAMP response elements (CREs) and induction of target gene transcription
Paper: Acrodysostosis type 1: mechanisms explaining PRKAR1A mutation mediated dysregulation of cAMP-PKA signalling. Harry Moxom, et al. Cell Commun Signal. 2026;24(NA). PMC13326385, F3
Pathway figure: Canonical Gs–cAMP–PKA signalling pathway and transcriptional output
